Equation: phenylacetone + NADPH + O2 + H(+) = benzyl acetate + NADP(+) + H2O
Left side:
- phenylacetone: CHEBI:52052; formula C9H10O, charge 0; SMILES CC(=O)Cc1ccccc1
- NADPH [NADPH(4−)]: CHEBI:57783; formula C21H26N7O17P3, charge -4; SMILES NC(=O)C1=CN([C@@H]2O[C@H](COP(=O)([O-])OP(=O)([O-])OC[C@H]3O[C@@H](n4cnc5c(N)ncnc54)[C@H](OP(=O)([O-])[O-])[C@@H]3O)[C@@H](O)[C@H]2O)C=CC1
- O2 [dioxygen]: CHEBI:15379; formula O2, charge 0; SMILES O=O
- H(+) [hydron]: CHEBI:15378; formula H, charge 1; SMILES [H+]
Right side:
- benzyl acetate: CHEBI:52051; formula C9H10O2, charge 0; SMILES CC(=O)OCc1ccccc1
- NADP(+) [NADP(3−)]: CHEBI:58349; formula C21H25N7O17P3, charge -3; SMILES NC(=O)c1ccc[n+]([C@@H]2O[C@H](COP(=O)([O-])OP(=O)([O-])OC[C@H]3O[C@@H](n4cnc5c(N)ncnc54)[C@H](OP(=O)([O-])[O-])[C@@H]3O)[C@@H](O)[C@H]2O)c1
- H2O [water]: CHEBI:15377; formula H2O, charge 0; SMILES O
Reaction SMILES (left to right): CC(=O)CC1=CC=CC=C1.NC(=O)C1=CN([C@@H]2O[C@H](COP(=O)([O-])OP(=O)([O-])OC[C@H]3O[C@@H](N4C=NC5=C4N=CN=C5N)[C@H](OP(=O)([O-])[O-])[C@@H]3O)[C@@H](O)[C@H]2O)C=CC1.O=O.[H+]>>CC(=O)OCC1=CC=CC=C1.NC(=O)C1=CC=C[N+]([C@@H]2O[C@H](COP(=O)([O-])OP(=O)([O-])OC[C@H]3O[C@@H](N4C=NC5=C4N=CN=C5N)[C@H](OP(=O)([O-])[O-])[C@@H]3O)[C@@H](O)[C@H]2O)=C1.[H]O[H]
Status: approved, chemically balanced.

Enzymes curated in Swiss-Prot (1 proteins, 1 organisms):
- Thermobifida fusca (strain YX): pamO (Q47PU3; experimental; PMID:15599520)

Literature: PMID:15599520, PMID:15328411, PMID:18321069

Enzyme classification: EC 1.14.13.92, phenylacetone monooxygenase
Gene Ontology function: GO:0033776 phenylacetone monooxygenase activity
Cross-references: MetaCyc 1.14.13.92-RXN; KEGG R07201
Rhea entry RHEA:10124.
